Pathway figure: Unveiling the regulatory mechanism of poly-Gamma-glutamic acid on soil characteristics under drought stress through integrated metagenomics and metabolomics analysis
Paper: Unveiling the regulatory mechanism of poly-γ-glutamic acid on soil characteristics under drought stress through integrated metagenomics and metabolomics analysis. Li Hong, et al. Front Microbiol. 2024;15(NA). PMC11094619, F7

Caption: Metabolic pathway map of differentially up-regulated marker metabolites in soil treated with γ-PGA under drought conditions
